Text mining of the figure suggests these Homo sapiens genes: IL18, NLRP3, ACE2, IRF3, TLR3, TLR7, MYD88, IRF7
Text mining of the figure suggests these Mus musculus genes: Il1, Il18, Nlrp3, Il1b, Hsf1, Ace2, Irf3, Tlr3, Tlr7, Myd88, Irf7

Caption: Innate Immune signaling Pathways in SAR-CoV infection and Immune Evasion. Upon CoV infection, incoming double-stranded RNA(dsRNA) and genomic single-stranded RNA (ssRNA) are recognized by Toll-like receptor 3 (TLR3) and TLR7, respectively. The downstream signaling of these TLRs induces activation of nuclear factor-κB (NF-κB) to produce proinflammatory cytokines and phosphorylation of interferon regulatory factor 3 (IRF3) and IRF7 to drive type I interferon. NF-κB activation-induced COX-2 production, which in term induced fever and then triggers the response of heat shock factor 1 (HSF-1). The inhibitory of SARS-CoV-2-induced inflammation damage by heat shock protein (HSP70, 90) is via suppressing activation of NF-κB pathway in the cytosol NLRP3 inflammasome and suppression of pro-inflammatory cytokines in the nucleus.
Paper: Innate immunity, inflammation activation and heat-shock protein in COVID-19 pathogenesis. Jibrin Danladi, et al. J Neuroimmunol. 2021 Sep 15;358:577632-577632. PMC8196476, F3
Pathway figure: Innate immunity, inflammation activation and heat-shock protein in COVID-19 pathogenesis
